Organism: Escherichia coli K-12 MG1655
Source: RegulonDB 14.5
Location: 3986686-3990766, reverse strand
Promoter sequences: the transcription start is the capital letter

Genes in order:
1. hemC (b3805): hydroxymethylbilane synthase
2. hemD (b3804): uroporphyrinogen-III synthase
3. hemX (b3803): PF04375 family protein HemX
4. hemY (b3802): protein HemY

Transcription units:
- hemC, hemD, hemX, hemY. Unrated evidence, PMID 3054815.

Operon: hemCDXY
